A KEGG ortholog group

## Functional classification
KEGG Orthology (KO) > Brite Hierarchies > Viral protein families > Viral proteins
Viral proteins > dsDNA viruses > Poxviridae

Name of this ortholog: Poxviridae early transcription factor large subunit
KEGG ortholog K25989
Symbol: VETFL, A7L

## References
Broyles SS. A role for ATP hydrolysis in vaccinia virus early gene transcription. Dissociation of the early transcription factor-promoter complex. J Biol Chem 266:15545-8 (1991) PMID:1869572
